# Steroid Biosynthesis (SMP0121236, PW122531)

Organism: Arabidopsis thaliana
Category: Metabolite Pathway / Metabolic

## Description
The steroid biosynthesis pathway occurs in the endoplasmic reticulum leads to the production of various sterols. In Arabidopsis thaliana, the major products are cholesterol, brassicasterol, stigmasterol, campesterol, and their derivatives. These products serve various roles including signalling and structural support. Stigmasterol is the principal sterol in with campesterol being second most abundant. The pathway begins with farnesyl pyrophosphate produced in the terpenoid backbone biosynthesis pathway. Squalene synthase catalyzes the reaction of two molecules of farnesyl pyrophosphate to form presqualene diphosphate and then squalene. Squalene is reduced by squalene monoxygenase to form 2,3-epoxysqualene. 2,3-epoxysqualene can be used to form cycloartenol via cycloartenol synthase. This leads to the primary path of steroid biosynthesis in Arabidopsis thaliana. Cycloartenol undergoes a series of reactions to form 24-methylenelophenol. 24-methylenelophenol can be converted to 24-ethylidenelophenol by 24-methylenesterol C-methyltransferase. 24-methylenelophenol and 24-ethylidenelophenol undergo similar separate reactions to form two different sterols. 24-methylenelophenol and 24-ethylidenelophenol are reduced by methylsterol monooxygenase 2 to episterol and δ7-avenasterol respectively. These are oxidized by delta(7)-sterol-C5(6)-desaturase to 5-dehydroepisterol and 5-dehydroavenasterol. These then undergo a series of reductions to form 24-methylenecholesterol and avenasterol; 24-epi-campesterol and β-sitosterol; and finally brassicasterol and stigmasterol. 24-methylenecholesterol may also be reduced by delta(24)-sterol reductase to form campesterol. Alternatively, lanosterol synthase can use 2,3-epoxysqualene to form lanosterol. Lanosterol is reduced by sterol-14-demethylase to form 4,4-dimethylcholesta-8,14,24-trienol and then by delta(14)-sterol reductase to form 4,4-dimethyl-5a-cholesta-8,24-dien-3-b-ol. 4,4-dimethyl-5a-cholesta-8,24-dien-3-b-ol then undergoes a series of reactions to for zymosterol. Zymosterol is converted into 5a-Cholest-8-en-3b-ol by delta(24)-sterol reductase, which is converted into lathosterol by 3-beta-hydroxysteroid-delta(8),delta(7)-isomerase, then into 7-dehydrocholesterol by 7-dehydrocholesterol reductase, then into cholesterol by 7-dehydrocholesterol reductase.

## Proteins
squalene monooxygenase 1 (XF1, Q9SM02); squalene synthase 1 (SQS1, P53799); Cytochrome P450 710A1 (CYP710A1, O64697); 3beta-hydroxysteroid-dehydrogenase/decarboxylase isoform 2 (3BETAHSD/D2, Q67ZE1); Lanosterol synthase (LAS1, Q1G1A4); Delta(24)-sterol reductase (DWF1, Q39085); Sterol 14-demethylase (CYP51G1, Q9SAA9); Methylsterol monooxygenase 2-2 (SMO2-1, Q8VWZ8); Delta(7)-sterol-C5(6)-desaturase 1 (STE1, Q39208); 7-dehydrocholesterol reductase (DWF5, Q9LDU6); Methylsterol monooxygenase 1-1 (SMO1-1, Q8L7W5); Cycloeucalenol cycloisomerase (CPI1, Q9M643); 24-methylenesterol C-methyltransferase 2 (SMT2, Q39227); Probable 3-beta-hydroxysteroid-Delta(8),Delta(7)-isomerase (At1g20050, O48962); Delta(14)-sterol reductase (FK, Q9LDR4); Cycloartenol synthase (CAS1, P38605); Cycloartenol-C-24-methyltransferase (SMT1, Q9LM02); ferrocytochrome b5

## Metabolites
(S)-2,3-Epoxysqualene; 24,25-Dihydrolanosterol; 24-Ethylidenelophenol; 24-Methylenecholesterol; 24-Methylenecycloartanol; 24-Methylenelophenol; 24-epi-Campesterol; 3-Keto-4-methylzymosterol; 4,4-Dimethyl-5a-cholesta-8,24-dien-3-b-ol; 4,4-Dimethyl-5a-cholesta-8-en-3b-ol; 4,4-Dimethylcholesta-8,14,24-trienol; 4a-Methylfecosterol; 4a-Methylzymosterol; 4a-Methylzymosterol-4-carboxylic acid; 5-Dehydroavenasterol; 5-Dehydroepisterol; 5a-Cholest-8-en-3b-ol; 5a-Cholesta-7,24-dien-3b-ol; 7-Dehydrocholesterol; 7-Dehydrodesmosterol; Avenasterol; Brassicasterol; Campesterol; Carbon dioxide; Cholesterol; Cycloartenol; Cycloeucalenol; Desmosterol; Episterol; Farnesyl pyrophosphate; Formic acid; Hydrogen Ion; Lanosterol; Lathosterol; NADP; NADPH; Obtusifoliol; Oxygen; Presqualene diphosphate; Pyrophosphate; S-Adenosylhomocysteine; S-Adenosylmethionine; Squalene; Stigmasterol; Water; Zymosterol intermediate 2; [Oxidized NADPH---hemoprotein reductase]; [Reduced NADPH---hemoprotein reductase]; ferricytochrome b5; β-Sitosterol; δ 8,14 -Sterol; δ7-Avenasterol

## Reactions
1. 7-Dehydrodesmosterol + Hydrogen Ion + NADPH <=> NADP + 7-Dehydrocholesterol; catalysed by Delta(24)-sterol reductase (DWF1); in Endoplasmic Reticulum
2. Hydrogen Ion + 7-Dehydrocholesterol + NADPH => NADP + Cholesterol; catalysed by 7-dehydrocholesterol reductase (DWF5); EC 1.3.1.21; in Endoplasmic Reticulum
3. NADP + Cholesterol <=> Hydrogen Ion + NADPH + Desmosterol; catalysed by Delta(24)-sterol reductase (DWF1); in Endoplasmic Reticulum
4. 2 Farnesyl pyrophosphate => Pyrophosphate + Presqualene diphosphate; catalysed by squalene synthase 1 (SQS1); in Endoplasmic Reticulum Membrane
5. Presqualene diphosphate + Hydrogen Ion + NADPH => Squalene + NADP + Pyrophosphate; catalysed by squalene synthase 1 (SQS1); in Endoplasmic Reticulum
6. Squalene + Oxygen + [Reduced NADPH---hemoprotein reductase] => (S)-2,3-Epoxysqualene + [Oxidized NADPH---hemoprotein reductase] + Water; catalysed by squalene monooxygenase 1 (XF1); EC 1.14.14.17; in Endoplasmic Reticulum
7. (S)-2,3-Epoxysqualene => Cycloartenol; catalysed by Cycloartenol synthase (CAS1); EC 5.4.99.8; in Plant-Type Vacuole
8. S-Adenosylmethionine + Cycloartenol => S-Adenosylhomocysteine + 24-Methylenecycloartanol; catalysed by Cycloartenol-C-24-methyltransferase (SMT1); EC 2.1.1.41; in Endoplasmic Reticulum
9. 24-Methylenecycloartanol => Cycloeucalenol; catalysed by Methylsterol monooxygenase 1-1 (SMO1-1); EC 1.14.18.9; in Endoplasmic Reticulum
10. Cycloeucalenol => Obtusifoliol; catalysed by Cycloeucalenol cycloisomerase (CPI1); EC 5.5.1.9; in Endoplasmic Reticulum
11. 3 Oxygen + Obtusifoliol + 3 [Reduced NADPH---hemoprotein reductase] => δ 8,14 -Sterol + 3 [Oxidized NADPH---hemoprotein reductase] + 4 Water + Formic acid; catalysed by Sterol 14-demethylase (CYP51G1); in Endoplasmic Reticulum
12. δ 8,14 -Sterol + Hydrogen Ion + NADPH => 4a-Methylfecosterol + NADP; catalysed by Delta(14)-sterol reductase (FK); in Endoplasmic Reticulum
13. 4a-Methylfecosterol => 24-Methylenelophenol; catalysed by Probable 3-beta-hydroxysteroid-Delta(8),Delta(7)-isomerase (At1g20050); EC 5.3.3.5; in Endoplasmic Reticulum
14. 24-Methylenelophenol => Episterol; catalysed by Methylsterol monooxygenase 2-2 (SMO2-1); EC 1.14.18.9; in Endoplasmic Reticulum
15. Episterol + 2 ferrocytochrome b5 + 2 Hydrogen Ion + Oxygen => 2 ferricytochrome b5 + 5-Dehydroepisterol + 2 Water; catalysed by Delta(7)-sterol-C5(6)-desaturase 1 (STE1); EC 1.14.19.20; in Endoplasmic Reticulum
16. 5-Dehydroepisterol => 24-Methylenecholesterol; catalysed by 7-dehydrocholesterol reductase (DWF5); EC 1.3.1.21; in Endoplasmic Reticulum
17. 24-Methylenecholesterol + Hydrogen Ion + NADPH => 24-epi-Campesterol + NADP; catalysed by Delta(24)-sterol reductase (DWF1); in Endoplasmic Reticulum
18. Hydrogen Ion + 24-epi-Campesterol + Oxygen + NADPH => 2 Water + Brassicasterol + NADP; catalysed by Cytochrome P450 710A1 (CYP710A1); EC 1.14.19.41; in Endoplasmic Reticulum
19. 24-Methylenecholesterol + Hydrogen Ion + NADPH => NADP + Campesterol; catalysed by Delta(24)-sterol reductase (DWF1); in Endoplasmic Reticulum
20. 24-Methylenelophenol + S-Adenosylmethionine => 24-Ethylidenelophenol + S-Adenosylhomocysteine; catalysed by 24-methylenesterol C-methyltransferase 2 (SMT2); EC 2.1.1.143; in Endoplasmic Reticulum
21. 24-Ethylidenelophenol => δ7-Avenasterol; catalysed by Methylsterol monooxygenase 2-2 (SMO2-1); in Endoplasmic Reticulum
22. δ7-Avenasterol + 2 ferrocytochrome b5 + 2 Hydrogen Ion + Oxygen => 2 ferricytochrome b5 + 2 Water + 5-Dehydroavenasterol; catalysed by Delta(7)-sterol-C5(6)-desaturase 1 (STE1); EC 1.14.19.20; in Endoplasmic Reticulum
23. 5-Dehydroavenasterol => Avenasterol; catalysed by 7-dehydrocholesterol reductase (DWF5); in Endoplasmic Reticulum
24. Hydrogen Ion + Avenasterol + NADPH => β-Sitosterol + NADP; catalysed by Delta(24)-sterol reductase (DWF1); in Endoplasmic Reticulum
25. β-Sitosterol + Hydrogen Ion + Oxygen + NADPH => 2 Water + Stigmasterol + NADP; catalysed by Cytochrome P450 710A1 (CYP710A1); in Endoplasmic Reticulum
26. (S)-2,3-Epoxysqualene => Lanosterol; catalysed by Lanosterol synthase (LAS1); EC 5.4.99.7; in Endoplasmic Reticulum
27. Lanosterol + 3 Oxygen + 3 [Reduced NADPH---hemoprotein reductase] => 4,4-Dimethylcholesta-8,14,24-trienol + 3 [Oxidized NADPH---hemoprotein reductase] + 4 Water + Formic acid; catalysed by Sterol 14-demethylase (CYP51G1); in Endoplasmic Reticulum
28. 4,4-Dimethylcholesta-8,14,24-trienol + Hydrogen Ion + NADPH => 4,4-Dimethyl-5a-cholesta-8,24-dien-3-b-ol + NADP; catalysed by Delta(14)-sterol reductase (FK); EC 1.3.1.70; in Endoplasmic Reticulum
29. 4,4-Dimethyl-5a-cholesta-8,24-dien-3-b-ol + Hydrogen Ion + NADPH <=> 4,4-Dimethyl-5a-cholesta-8-en-3b-ol + NADP; catalysed by Delta(24)-sterol reductase (DWF1); in Endoplasmic Reticulum
30. 4,4-Dimethyl-5a-cholesta-8,24-dien-3-b-ol + 6 ferrocytochrome b5 + 6 Hydrogen Ion + 3 Oxygen => 6 ferricytochrome b5 + 4a-Methylzymosterol-4-carboxylic acid + 4 Water; EC 5.4.99.-; in Endoplasmic Reticulum
31. 4a-Methylzymosterol-4-carboxylic acid + NADP => Carbon dioxide + Hydrogen Ion + 3-Keto-4-methylzymosterol + NADPH; catalysed by 3beta-hydroxysteroid-dehydrogenase/decarboxylase isoform 2 (3BETAHSD/D2); EC 1.1.1.170; in Endoplasmic Reticulum
32. Hydrogen Ion + 3-Keto-4-methylzymosterol + NADPH => 4a-Methylzymosterol + NADP; EC 5.4.99.-; in Endoplasmic Reticulum
33. 4a-Methylzymosterol => Zymosterol intermediate 2; EC 5.4.99.-; in Endoplasmic Reticulum
34. Hydrogen Ion + Zymosterol intermediate 2 + NADPH <=> 5a-Cholest-8-en-3b-ol + NADP; catalysed by Delta(24)-sterol reductase (DWF1); in Endoplasmic Reticulum
35. 5a-Cholest-8-en-3b-ol => Lathosterol; catalysed by Probable 3-beta-hydroxysteroid-Delta(8),Delta(7)-isomerase (At1g20050); in Endoplasmic Reticulum
36. Lathosterol + 2 ferrocytochrome b5 + 2 Hydrogen Ion + Oxygen => 2 ferricytochrome b5 + 2 Water + 7-Dehydrocholesterol; catalysed by Delta(7)-sterol-C5(6)-desaturase 1 (STE1); in Endoplasmic Reticulum
37. Lathosterol + NADP <=> 5a-Cholesta-7,24-dien-3b-ol + Hydrogen Ion + NADPH; catalysed by Delta(24)-sterol reductase (DWF1); in Endoplasmic Reticulum
38. Zymosterol intermediate 2 => 5a-Cholesta-7,24-dien-3b-ol; catalysed by Probable 3-beta-hydroxysteroid-Delta(8),Delta(7)-isomerase (At1g20050); in Endoplasmic Reticulum
39. Lanosterol + Hydrogen Ion + NADPH <=> NADP + 24,25-Dihydrolanosterol; catalysed by Delta(24)-sterol reductase (DWF1); in Endoplasmic Reticulum

## Linked pathways
Terpenoid Backbone Biosynthesis (SMP0121210) via Farnesyl pyrophosphate

## References
PMID 16618929, PMID 16445886, PMID 12777052, PMID 15377227, PMID 16531502, PMID 7505443, PMID 10617197, PMID 27862469, PMID 7892265, PMID 9363754